interferon-alpha B-D
Chlorocebus aethiops, Comparative Toxicogenomics Database, MeSH C114167

Effects on cell and tissue processes:
- interferon-alpha B-D results in decreased viral life cycle, in Vero Cells (PMID 17176632)
